4-hydroxybutanal (cpd23932) in ModelSEED biochemistry

formula C4H8O2, charge 0, mass 88.0; SMILES O=CCCCO; InChIKey PIAOXUVIBAKVSP-UHFFFAOYSA-N

Synonyms: 4-hydroxybutyraldehyde

MetaCyc CPD-13555

Formed in:
- H+ + 4-Hydroxybutyryl-CoA + NADH-P-OR-NOP <=> CoA + 4-hydroxybutanal + NAD-P-OR-NOP (rxn23026)
- NADPH + H+ + 4-Hydroxybutyryl-CoA <=> NADP + CoA + 4-hydroxybutanal (rxn37164)
- NADH + H+ + 4-Hydroxybutyryl-CoA <=> NAD + CoA + 4-hydroxybutanal (rxn37165)
Consumed in:
- H+ + 4-hydroxybutanal + NADH-P-OR-NOP <=> 1,4 butylene glycol + NAD-P-OR-NOP (rxn23029, EC 1.1.1.-)
- NADPH + H+ + 4-hydroxybutanal <=> NADP + 1,4 butylene glycol (rxn37166, EC 1.1.1.-)
- NADH + H+ + 4-hydroxybutanal <=> NAD + 1,4 butylene glycol (rxn37167, EC 1.1.1.-)